Klra6 (MGI:MGI:101902)
GO-CAM causal activity model. Organism: Mus musculus.

Other statements:
- Klra6 (located in plasma membrane) [author statement supported by traceable reference: PMID 11290784]